EC 1.1.1.91: aryl-alcohol dehydrogenase (NADP(+))

Class: Oxidoreductases (EC 1.-.-.-) > Acting on the CH-OH group of donors (EC 1.1.-.-) > With NAD(+) or NADP(+) as acceptor (EC 1.1.1.-)
Reaction catalysed:
- an aromatic primary alcohol + NADP(+) = an aromatic aldehyde + NADPH + H(+)
Rhea reactions: an aromatic primary alcohol + NADP(+) = an aromatic aldehyde + NADPH + H(+) (RHEA:17761)
Comments:
- Also acts on some aliphatic aldehydes, but cinnamaldehyde was the best substrate found.

Swiss-Prot proteins (1 in 1 organisms):
- Phanerodontia chrysosporium (White-rot fungus) (Sporotrichum pruinosum): Q01752
